Pathway: D-galactonate degradation
Organism: Salmonella dublin (strain CT_02021853)

Class: Carbohydrate acid metabolism

Sub-pathway: D-glyceraldehyde 3-phosphate and pyruvate from D-galactonate
Step 1 of 3: D-galactonate dehydratase, gene dgoD (SeD_A4219), UniProt B5FN00, EC 4.2.1.6
  D-galactonate = 2-dehydro-3-deoxy-D-galactonate + H2O [RHEA:18649]
  Cofactors: Mg(2+)
  Function: Catalyzes the dehydration of D-galactonate to 2-keto-3-deoxy-D-galactonate.
  Evidence for the pathway: by sequence model
